1-20:0-2-18:2-phosphatidylcholine (cpd25208) in ModelSEED biochemistry

formula C46H88NO8P, charge 0, mass 813.0; SMILES CCCCC/C=C\C/C=C\CCCCCCCC(=O)O[C@H](COC(=O)CCCCCCCCCCCCCCCCCCC)COP(=O)([O-])OCC[N+](C)(C)C; InChIKey KXXLFCAPKGRXBT-FMJYHZMHSA-N

Synonyms: 1-eicosanoyl-2-(9Z,12Z-octadecadienoyl)-sn-glycero-3-phosphocholine; 1-icosanoyl-2-(9Z,12Z-octadecadienoyl)-sn-glycero-3-phosphocholine; 20:0-18:2-PC; phosphatidylcholine (1-20:0-2-18:2)

MetaCyc CPD-8371

Formed in:
- H2O [inside] + ATP [inside] + 1-20:0-2-18:2-phosphatidylcholine [inside] => ADP [inside] + Phosphate [inside] + H+ [inside] + 1-20:0-2-18:2-phosphatidylcholine [outside] (rxn18299, EC 3.6.3.1)